Mir378b (MGI:MGI:4950393)
GO-CAM causal activity model. Organism: Mus musculus.

Annotated activities:
- Mir378b acts causally upstream of or within ossification [PMID 25751060]